EC 3.4.21.1: chymotrypsin (BRENDA) (part 7 of 11)
Reaction: Preferential cleavage: Tyr-/-, Trp-/-, Phe-/-, Leu-/-

KM (continued):
- 0.94 mM for N-glutaryl-L-Phe-p-nitroanilide (25°C, pH 7.75, in the presence of 2.5 mM NaCl); Bos taurus [Spreti 2001]
- 1 mM for acetyl-Leu methyl ester; Camelus bactrianus [Al-Ajlan 1997]
- 1 mM for N-glutaryl-L-Phe-p-nitroanilide (25°C, pH 7.75, in the presence of 2 mM NaClO4); Bos taurus [Spreti 2001]
- 1.04 mM for acetyl-Phe ethyl ester; Bos taurus [Al-Ajlan 1997]
- 1.05 mM for Ala-Ala-Phe-7-amido-4-methylcoumarin (10°C); Bos taurus [Banerjee 2008b]
- 1.09 mM for N-succinyl-L-Phe-p-nitroanilide (at 25°C); Bos taurus [Spreti 2008]
- 1.1 mM for Ala-Ala-Phe-7-amido-4-methylcoumarin (pH 7.8, temperature not specified in the publication, soluble enzyme); Bos taurus [Schuabb 2016]
- 1.1 mM for N-succinyl-Ala-Ala-Pro-Phe-p-nitroanilide; Periplaneta americana [Lopes 2009a]
- 1.12 mM for acetyl-Trp ethyl ester; Camelus bactrianus [Al-Ajlan 1997]
- 1.12 mM for N-acetyl-L-phenylalanine ethyl ester (25°C, pH 7.5); Bos taurus [Al-Ajlan 2000]
- 1.17 mM for N-acetyl-L-tyrosine ethyl ester (25°C, pH 7.5); Bos taurus [Al-Ajlan 2000]
- 1.17 mM for N-benzoyl-L-tyrosine ethyl ester (pH 8.0, 30°C, soluble enzyme); Bos taurus [Bahamondes 2017]
- 1.27 mM for Acetyl-Tyr ethyl ester; Bos taurus [Al-Ajlan 1997]
- 1.35-8.1 mM for N-benzoyl-L-tyrosine ethyl ester (pH 8.0, 30°C, glyoxal-agarose immobilized enzymes); Bos taurus [Bahamondes 2017]
- 1.39 mM for acetyl-Phe ethyl ester; Camelus bactrianus [Al-Ajlan 1997]
- 1.4 mM for 4-nitrophenyl acetate (25 mM sodium 1,4-bis(2-ethylhexyl)sulfosuccinate, ratio [H2O]/[sodium 1,4-bis(2-ethylhexyl)sulfosuccinate] = 10, pH 7.8, 27°C); Bos taurus [Verma 2013]
- 1.49 mM for benzoyl-D-Leu-4-guanidinophenyl ester (25°C, pH 7.6); Bos taurus [Gunther 2000]
- 1.6 mM for N-succinyl-Ala-Ala-Pro-Nva-p-nitroanilide (21°C, pH 8.3, 20 mM CaCl2); Bos taurus [Wesolowska 2001]
- 2 mM for Acetyl-Tyr ethyl ester; Camelus bactrianus [Al-Ajlan 1997]
- 2.23 mM for N-benzoyl-L-tyrosine methyl ester (transesterfication in 10% ethanol); Bos taurus [Sato 2000]
- 2.3 mM for N-succinyl-Phe-7-amido-4-methylcoumarin; Tenebrio molitor [Lopes 2009a]
- 2.4 mM for N-succinyl-Phe-7-amido-4-methylcoumarin; Spodoptera frugiperda [Lopes 2009a]
- 2.5 mM for N-succinyl-Ala-Phe-p-nitroanilide (30°C, pH 8.0); Bos taurus [Case 2003]
- 2.58 mM for benzoyl-D-Phe-4-guanidinophenyl ester (25°C, pH 7.6); Bos taurus [Gunther 2000]
- 2.58 mM for N-acetyl-L-phenylalanine ethyl ester (25°C, pH 7.5); Camelus dromedarius [Al-Ajlan 2000]
- 2.6 mM for N-succinyl-Ala-Ala-Pro-Lys-p-nitroanilide (21°C, pH 8.3, 20 mM CaCl2); Bos taurus [Wesolowska 2001]
- 2.81 mM for benzoyl-Gly-4-guanidinophenyl ester (25°C, pH 7.6); Bos taurus [Gunther 2000]
- 2.88 mM for benzoyl-L-Ala-4-guanidinophenyl ester (25°C, pH 7.6); Bos taurus [Gunther 2000]
- 20.6 mM for N-benzoyl-L-tyrosine methyl ester (transesterfication in 90% ethanol); Bos taurus [Sato 2000]
- 3 mM for N-succinyl-Ala-Ala-Pro-Arg-p-nitroanilide (21°C, pH 8.3, 20 mM CaCl2); Bos taurus [Wesolowska 2001]
- 3 mM for N-succinyl-Phe-7-amido-4-methylcoumarin; Bos taurus, Diatraea saccharalis [Lopes 2009a]
- 3.2 mM for N-glutaryl-L-Phe-p-nitroanilide (25°C, pH 7.75, in the presence of 1000 mM tetrabutylammonium bromide); Bos taurus [Spreti 2001]
- 3.33 mM for N-benzoyl-L-tyrosine ethyl ester (transesterfication in 30% methanol); Bos taurus [Sato 2000]
- 3.91 mM for Ala-Ala-Phe-7-amido-4-methylcoumarin (20°C); Bos taurus [Banerjee 2008b]
- 4.37 mM for Ala-Ala-Phe-7-amido-4-methylcoumarin (50°C); Bos taurus [Banerjee 2008b]
- 4.73 mM for Ala-Ala-Phe-7-amido-4-methylcoumarin (30°C); Bos taurus [Banerjee 2008b]
- 4.94 mM for benzoyl-D-Ala-4-guanidinophenyl ester (25°C, pH 7.6); Bos taurus [Gunther 2000]
- 5 mM for N-succinyl-Phe-7-amido-4-methylcoumarin; Periplaneta americana [Lopes 2009a]
- 6.02 mM for N-benzoyl-L-tyrosine ethyl ester (transesterfication in 10% methanol); Bos taurus [Sato 2000]
- 6.1 mM for N-glutaryl-L-Phe-p-nitroanilide (25°C, pH 7.75, in the presence of 400 mM tetrabutylammonium bromide); Bos taurus [Spreti 2001]
- 6.79 mM for Ala-Ala-Phe-7-amido-4-methylcoumarin (40°C); Bos taurus [Banerjee 2008b]
- 7.02 mM for N-acetyl-L-leucine methyl ester (25°C, pH 7.5); Bos taurus [Al-Ajlan 2000]
- 7.27 mM for acetyl-L-Leu methyl ester; Bos taurus [Al-Ajlan 1997]
- 8.72 mM for N-acetyl-L-leucine methyl ester (25°C, pH 7.5); Camelus dromedarius [Al-Ajlan 2000]
- for casein (hydrolysis kinetics are analysed in the framework of a two-step model, with consecutive demasking and hydrolysis steps. Determination of kinetic parameters for casein hydrolysis by chymotrypsin using two ranges of substrate concentration); Bos taurus [Vorobev 2016]

kcat:
- adsorption of the enzyme to silica particles leads to an 8fold increase of the turnover number; Bos taurus [Schuabb 2016]
- influence of dimethylsulfoxide on the turnover-number; Bos taurus [Asgeirsson 1991]
- 0.006 s-1 for N-succinyl-Ala-Ala-Pro-Lys-p-nitroanilide (21°C, pH 8.3, 20 mM CaCl2); Bos taurus [Wesolowska 2001]
- 0.0075 s-1 for 4-nitrophenyl benzoate (pH 7.8, 27°C); Bos taurus [Verma 2011]
- 0.008 s-1 for Nalpha-benzyloxycarbonyl-L-Ala p-nitrophenyl ester (at pH 4.0); Bos taurus [Ascenzi 1982]
- 0.0086 s-1 for 4-nitrophenyl benzoate (presence of 0.5 mM cetyltrimethylammonium bromide, pH 7.8, 27°C); Bos taurus [Verma 2011]
- 0.00942 s-1 for N-benzoyl-L-tyrosyl-ethyl ester (pH 8.0, 37°C); Bos taurus [Asgharzadeh 2019]
- 0.01 s-1 for N-succinyl-Ala-Ala-Pro-Lys-p-nitroanilide (21°C, pH 8.3, 20 mM CaCl2, 3 M LiCl); Bos taurus [Wesolowska 2001]
- 0.013 s-1 for 4-nitrophenyl benzoate (presence of 2.0 mM cetyltrimethylammonium bromide, pH 7.8, 27°C); Bos taurus [Verma 2011]
- 0.013 s-1 for N-benzoyl-L-tyrosine 4-nitroanilide (presence of 15% dimethyl sulfoxide, pH 8.7, 25°C); Bos taurus [Moyano 2013]
- 0.014 s-1 for N-succinyl-Ala-Ala-Pro-Arg-p-nitroanilide (21°C, pH 8.3, 20 mM CaCl2); Bos taurus [Wesolowska 2001]
- 0.014 s-1 for N-succinyl-L-Phe-p-nitroanilide (at 25°C); Bos taurus [Spreti 2008]
- 0.0146 s-1 for N-glutaryl-L-phenylalanine-4-nitroanilide (pH 7.75, 25°C); Bos taurus [De Matteis 2016]
- 0.015 s-1 for 4-nitrophenyl acetate (25 mM sodium 1,4-bis(2-ethylhexyl)sulfosuccinate, ratio [H2O]/[sodium 1,4-bis(2-ethylhexyl)sulfosuccinate] = 20, pH 7.8, 27°C); Bos taurus [Verma 2013]
- 0.015 s-1 for N-glutaryl-L-Phe-p-nitroanilide (25°C, pH 7.8); Bos taurus [Spreti 2001]
- 0.017 s-1 for 4-nitrophenyl benzoate (presence of 0.5 mM cetyltributylphosphonium bromide, pH 7.8, 27°C); Bos taurus [Verma 2011]
- 0.017 s-1 for N-glutaryl-L-Phe-p-nitroanilide (25°C, pH 7.8, in the presence of 10 mM tetrabutylammonium bromide); Bos taurus [Spreti 2001]
- 0.017 s-1 for p-nitrophenyl acetate (in 20 mM Tris/HCl pH 7.5 at 25°C); Bos taurus [Celej 2004]
- 0.0214 s-1 for 4-nitrophenyl benzoate (presence of 2.0 mM cetyltributylphosphonium bromide, pH 7.8, 27°C); Bos taurus [Verma 2011]
- 0.024 s-1 for 4-nitrophenyl acetate (5 mM sodium 1,4-bis(2-ethylhexyl)sulfosuccinate, ratio [H2O]/[sodium 1,4-bis(2-ethylhexyl)sulfosuccinate] = 20, pH 7.8, 27°C); Bos taurus [Verma 2013]
- 0.024 s-1 for 4-nitrophenyl benzoate (presence of 0.5 mM cetyltriphenylphosphonium bromide, pH 7.8, 27°C); Bos taurus [Verma 2011]
- 0.025 s-1 for N-glutaryl-L-Phe-p-nitroanilide (25°C, pH 7.8, in the presence of 1000 mM tetrabutylammonium bromide); Bos taurus [Spreti 2001]
- 0.026 s-1 for N-succinyl-Ala-Ala-Pro-Lys-p-nitroanilide (21°C, pH 8.3, 20 mM CaCl2, 3 M KCl); Bos taurus [Wesolowska 2001]
- 0.028 s-1 for p-nitrophenyl acetate (in the presence of 20 mM hexadecyltrimethylammonium bromide, in 20 mM Tris/HCl pH 7.5 at 25°C); Bos taurus [Celej 2004]
- 0.03-0.55 s-1 for N-benzoyl-L-tyrosine ethyl ester (transesterfication in 10% methanol); Bos taurus [Sato 2000]
- 0.031-0.51 s-1 for N-benzoyl-L-tyrosine ethyl ester (transesterfication in 30% methanol); Bos taurus [Sato 2000]
- 0.031-0.51 s-1 for N-succinyl-Ala-Ala-Pro-Leu-p-nitroanilide (21°C, pH 8.3, 20 mM CaCl2); Bos taurus [Wesolowska 2001]
- 0.034 s-1 for N-glutaryl-L-Phe-p-nitroanilide (25°C, pH 7.8, in the presence of 2 mM NaClO4); Bos taurus [Spreti 2001]
- 0.039 s-1 for N-glutaryl-L-Phe-p-nitroanilide (25°C, pH 7.8, in the presence of 2.5 mM NaCl); Bos taurus [Spreti 2001]
- 0.04 s-1 for N-benzoyl-L-tyrosine 4-nitroanilide (water-dimethyl sulfoxide mixture encapsulated in 1,4-bis-2-ethylhexylsulfosuccinate/n-heptane reverse micelles, 7% dimethyl sulfoxide-water, pH 8.7, 25°C); Bos taurus [Moyano 2013]
- 0.04 s-1 for N-benzoyl-L-tyrosine-4-nitroanilide (presence of alpha,omega-alkanedyl-bis(hydroxyethylmethylcetyl) dibromide with a polymethylene spacer n-(CH2)6, pH 7.6, 25°C); Bos taurus [Valiullina 2014]
- 0.04-1.97 s-1 for N-succinyl-Ala-Ala-Pro-Nva-p-nitroanilide (21°C, pH 8.3, 20 mM CaCl2, 3 M NaCl); Bos taurus [Wesolowska 2001]
- 0.046 s-1 for 4-nitrophenyl acetate (25 mM sodium 1,4-bis(2-ethylhexyl)sulfosuccinate, ratio [H2O]/[sodium 1,4-bis(2-ethylhexyl)sulfosuccinate] = 10, pH 7.8, 27°C); Bos taurus [Verma 2013]
- 0.046 s-1 for 4-nitrophenyl acetate (25 mM sodium 1,4-bis(2-ethylhexyl)sulfosuccinate, ratio [H2O]/[sodium 1,4-bis(2-ethylhexyl)sulfosuccinate] = 5, pH 7.8, 27°C); Bos taurus [Verma 2013]
- 0.047 s-1 for 4-nitrophenyl benzoate (presence of 2.0 mM cetyltriphenylphosphonium bromide, pH 7.8, 27°C); Bos taurus [Verma 2011]
- 0.05 s-1 for N-benzoyl-Tyr p-nitroanilide (at pH 10°C); Bos taurus [Asgeirsson 1991]
- 0.05 s-1 for N-succinyl-Ala-Ala-Pro-Arg-p-nitroanilide (21°C, pH 8.3, 20 mM CaCl2, 3 M NaCl); Bos taurus [Wesolowska 2001]
- 0.055 s-1 for N-benzoyl-L-tyrosine 4-nitroanilide (water-dimethyl sulfoxide mixture encapsulated in 1,4-bis-2-ethylhexylsulfosuccinate/n-heptane reverse micelles, 20% dimethyl sulfoxide-water, pH 8.7, 25°C); Bos taurus [Moyano 2013]
- 0.062 s-1 for 4-nitrophenyl acetate (5 mM sodium 1,4-bis(2-ethylhexyl)sulfosuccinate, ratio [H2O]/[sodium 1,4-bis(2-ethylhexyl)sulfosuccinate] = 5, pH 7.8, 27°C); Bos taurus [Verma 2013]
- 0.1 s-1 for 4-nitrophenyl acetate (5 mM sodium 1,4-bis(2-ethylhexyl)sulfosuccinate, ratio [H2O]/[sodium 1,4-bis(2-ethylhexyl)sulfosuccinate] = 10, pH 7.8, 27°C); Bos taurus [Verma 2013]
- 0.1 s-1 for N-acetyl-L-Tyr-p-nitroanilide (20°C, pH 8.0, in non-denaturating water-dimethylsulfoxide mixture); Bos taurus [Belyaeva 2002]
- 0.1 s-1 for N-benzoyl-Tyr p-nitroanilide (enzyme form A and enzyme form B, at pH 10°C); Gadus morhua [Asgeirsson 1991]
- 0.13 s-1 for benzoyl-4-guanidinophenyl ester (25°C, pH 7.6); Bos taurus [Gunther 2000]
- 0.15 s-1 for N-benzoyl-L-tyrosine-4-nitroanilide (pH 7.6, 25°C); Bos taurus [Valiullina 2014]
- 0.154 s-1 for N-succinyl-L-phenylalanine-4-nitroanilide (presence of 2 mM cetyltrimethylammonium bromide, 0.5 M 1-butyl-4-methylpyridinium chloride, pH 7.7, temperature not specified in the publication); Bos taurus [Cunha 2014]
- 0.19 s-1 for N-acetyl-L-Tyr-p-nitroanilide (20°C, pH 8.0, in non-denaturating water-ethanol mixture); Bos taurus [Belyaeva 2002]
- 0.236 s-1 for N-succinyl-L-phenylalanine-4-nitroanilide (presence of 2 mM cetyltrimethylammonium bromide, 0.5 M 1-butyl-1-methylpyrrolidinium, pH 7.7, temperature not specified in the publication); Bos taurus [Cunha 2014]
- 0.26 s-1 for N-succinyl-Ala-Ala-Pro-Lys-p-nitroanilide (21°C, pH 8.3, 20 mM CaCl2, 3 M NaCl); Bos taurus [Wesolowska 2001]
- 0.27 s-1 for N-succinyl-Ala-Ala-Pro-Lys-p-nitroanilide (21°C, pH 8.3, 20 mM CaCl2, 800 mM NaF); Bos taurus [Wesolowska 2001]
- 0.3 s-1 for N-acetyl-L-Phe-Ala-Thr-Phe-(p-COOMe)-5-amido-2-nitrobenzoic acid; Bos taurus [Wysocka 2008]
- 0.3 s-1 for N-benzoyl-Tyr p-nitroanilide (at 25°C); Bos taurus [Asgeirsson 1991]
- 0.3 s-1 for Nalpha-benzyloxycarbonyl-L-Ala p-nitrophenyl ester (at pH 6.0); Bos taurus [Ascenzi 1982]
- 0.31 s-1 for N-glutaryl-L-Phe-p-nitroanilide (25°C, pH 7.8, in the presence of 400 mM tetrabutylammonium bromide); Bos taurus [Spreti 2001]
- 0.34 s-1 for N-succinyl-Ala-Ala-Pro-Lys-p-nitroanilide (21°C, pH 8.3, 20 mM CaCl2, 3 M NaBr); Bos taurus [Wesolowska 2001]
- 0.362 s-1 for N-succinyl-L-phenylalanine-4-nitroanilide (presence of 2 mM cetyltrimethylammonium bromide, 0.5 M 1-hexyl-3-methylimidazolium chloride, pH 7.7, temperature not specified in the publication); Bos taurus [Cunha 2014]
- 0.41 s-1 for N-benzoyl-Tyr p-nitroanilide (at 35°C); Bos taurus [Asgeirsson 1991]
- 0.41 s-1 for N-benzoyl-Tyr p-nitroanilide (enzyme form A, 25°C); Gadus morhua [Asgeirsson 1991]
- 0.417 s-1 for N-succinyl-L-phenylalanine-4-nitroanilide (presence of 2 mM cetyltrimethylammonium bromide, 0.5 M 1-butyl-3-methylimidazoliumchloride, pH 7.7, temperature not specified in the publication); Bos taurus [Cunha 2014]
- 0.42 s-1 for N-benzoyl-Tyr p-nitroanilide (enzyme form B, at 25°C); Gadus morhua [Asgeirsson 1991]
- 0.45 s-1 for Ala-Ala-Phe-7-amido-4-methylcoumarin (pH 7.8, temperature not specified in the publication, enzyme adsorbed silica particles); Bos taurus [Schuabb 2016]
- 0.48 s-1 for N-succinyl-L-phenylalanine-4-nitroanilide (presence of 2 mM cetyltrimethylammonium bromide, 0.1 M 1-butyl-4-methylpyridinium chloride, pH 7.7, temperature not specified in the publication); Bos taurus [Cunha 2014]
- 0.5 s-1 for N-benzoyl-L-tyrosine-4-nitroanilide (presence of alpha,omega-alkanedyl-bis(hydroxyethylmethylcetyl) dibromide with a polymethylene spacer n-(CH2)10, pH 7.6, 25°C); Bos taurus [Valiullina 2014]
- 0.55 s-1 for N-succinyl-Ala-Ala-Pro-Leu-4-nitroanilide (pH 8.5, temperature not specified in the publication); Musca domestica [Tamaki 2012]
- 0.56 s-1 for benzoyl-D-Ala-4-guanidinophenyl ester (25°C, pH 7.6); Bos taurus [Gunther 2000]
- 0.6 s-1 for Ala-Ala-Phe-7-amido-4-methylcoumarin (pH 7.8, temperature not specified in the publication, soluble enzyme); Bos taurus [Schuabb 2016]
- 0.6 s-1 for N-acetyl-L-Phe-Ala-Thr-Phe-(p-NO2)-5-amido-2-nitrobenzoic acid; Bos taurus [Wysocka 2008]
- 0.6 s-1 for Nalpha-benzyloxycarbonyl-L-Lys p-nitrophenyl ester (at pH 4.0); Bos taurus [Ascenzi 1982]
- 0.611 s-1 for N-alpha-benzoyl-DL-arginine-p-nitroanilide; Bos taurus [Zelazko 2008]
- 0.65 s-1 for N-succinyl-Ala-Phe-p-nitroanilide (30°C, pH 8.0); Bos taurus [Case 2003]
- 0.66 s-1 for Ala-Ala-Phe-7-amido-4-methylcoumarin (10°C); Bos taurus [Banerjee 2008b]
- 0.72 s-1 for N-benzoyl-Tyr p-nitroanilide (enzyme form B, at 25°C); Gadus morhua [Asgeirsson 1991]
- 0.807 s-1 for N-succinyl-L-phenylalanine-4-nitroanilide (presence of 2 mM cetyltrimethylammonium bromide, 0.1 M 1-hexyl-3-methylimidazolium chloride, pH 7.7, temperature not specified in the publication); Bos taurus [Cunha 2014]
- 0.82 s-1 for N-benzoyl-Tyr p-nitroanilide (enzyme form A, at 35°C); Gadus morhua [Asgeirsson 1991]
- 0.9 s-1 for N-succinyl-Ala-Phe-Ala (30°C, pH 8.0, determined by competition with N-succinyl-Ala-Phe-p-nitroanilide); Bos taurus [Case 2003]
- 0.9 s-1 for succinyl-Leu-Leu-Val-Tyr-7-amido-4-methylcoumarin (at pH 7.5 and 37°C); Bos taurus [Yang 2009]
- 0.985 s-1 for N-succinyl-L-phenylalanine-4-nitroanilide (presence of 2 mM cetyltrimethylammonium bromide, pH 7.7, temperature not specified in the publication); Bos taurus [Cunha 2014]
- 1.054 s-1 for N-succinyl-L-phenylalanine-4-nitroanilide (presence of 2 mM cetyltrimethylammonium bromide, 0.1 M 1-butyl-3-methylimidazoliumchloride, pH 7.7, temperature not specified in the publication); Bos taurus [Cunha 2014]
- 1.07 s-1 for succinyl-L-Ala-Ala-Pro-L-Phe-4-nitroanilide (pH 8.0, 25°C); Panulirus interruptus [Bibo-Verdugo 2015]
- 1.177 s-1 for N-succinyl-L-phenylalanine-4-nitroanilide (presence of 2 mM cetyltrimethylammonium bromide, 0.1 M 1-butyl-1-methylpyrrolidinium, pH 7.7, temperature not specified in the publication); Bos taurus [Cunha 2014]
- 1.18 s-1 for benzoyl-Gly-4-guanidinophenyl ester (25°C, pH 7.6); Bos taurus [Gunther 2000]
- 1.2 s-1 for N-succinyl-Ala-Phe-Ala (30°C, pH 8.0, HPLC-based assay); Bos taurus [Case 2003]
- 1.3 s-1 for N-benzoyl-L-tyrosine ethyl ester (25°C, pH 7.5); Bos taurus [Al-Ajlan 2000]
- 1.45 s-1 for N-succinyl-Ala-Ala-Pro-Met-p-nitroanilide (21°C, pH 8.3, 20 mM CaCl2); Bos taurus [Wesolowska 2001]
- 1.8 s-1 for N-benzyloxycarbonyl-L-Phe-Ala-Thr-Phe-(p-NO2)-5-amido-2-nitrobenzoic acid; Bos taurus [Wysocka 2008]
- 1.9 s-1 for succinyl-L-Ala-Ala-Pro-L-phenylalanine-p-nitroanilide (at 30°C); Bos taurus [Castillo-Yanez 2009]
- 10.2 s-1 for N-succinyl-Ala-Ala-Pro-Phe-4-nitroanilide (PEG5000-alpha-chymotrypsin, degree of PEGylation: 2.9); Bos taurus [Rodriguez-Martinez 2009]
- 10.4 s-1 for benzoyl-L-Ala-4-guanidinophenyl ester (25°C, pH 7.6); Bos taurus [Gunther 2000]
- 10.58 s-1 for N-succinyl-Ala-Ala-Pro-Phe-p-nitroanilide (chymotrypsin 4); Struthio camelus [Zelazko 2008]
- 10.7 s-1 for N-succinyl-Ala-Ala-Pro-Phe-4-nitroanilide (PEG2000-alpha-chymotrypsin, degree of PEGylation: 2.2); Bos taurus [Rodriguez-Martinez 2009]
- 10.8 s-1 for N-benzoyl-L-tyrosine methyl ester (transesterfication in 90% ethanol); Bos taurus [Sato 2000]
- 100 s-1 for N-benzoyl-L-Tyr ethyl ester (at 35°C); Bos taurus [Asgeirsson 1991]
- 105 s-1 for succinyl-Ala-Ala-Pro-Tyr-7-amido-4-methylcoumarin (37°C, pH 8.0); Rattus norvegicus [Bodi 2001]
- 11.6 s-1 for N-succinyl-Ala-Ala-Pro-Phe-4-nitroanilide (PEG700-alpha-chymotrypsin, degree of PEGylation: 3.8); Bos taurus [Rodriguez-Martinez 2009]
- 110 s-1 for N-succinyl-Ala-Ala-Pro-Phe-p-nitroanilide (21°C, pH 8.3, 20 mM CaCl2); Bos taurus [Wesolowska 2001]
- 117 s-1 for N-benzoyl-L-Tyr ethyl ester (enzyme form A, at 10°C); Gadus morhua [Asgeirsson 1991]
- 119.5 s-1 for N-acetyl-L-tyrosine ethyl ester (25°C, pH 7.5); Bos taurus [Al-Ajlan 2000]
- 12 s-1 for N-succinyl-Ala-Ala-Pro-Nle-p-nitroanilide (21°C, pH 8.3, 20 mM CaCl2); Bos taurus [Wesolowska 2001]
- 12.1 s-1 for N-succinyl-Ala-Ala-Pro-Phe-4-nitroanilide (alpha-chymotrypsin, unmodified); Bos taurus [Rodriguez-Martinez 2009]
- 12.8 s-1 for Ala-Ala-Phe-7-amido-4-methylcoumarin (30°C); Bos taurus [Banerjee 2008b]
- 120 s-1 for N-acetyl-L-tyrosine ethyl ester (25°C, pH 7.5); Bos taurus [Al-Ajlan 2000]
- 120 s-1 for N-benzoyl-L-Tyr ethyl ester (enzyme form B, at 10°C); Gadus morhua [Asgeirsson 1991]
- 126 s-1 for Acetyl-Tyr ethyl ester; Bos taurus [Al-Ajlan 1997]
- 13.1 s-1 for N-succinyl-Ala-Ala-Pro-Phe-4-nitroanilide (PEG5000-alpha-chymotrypsin, degree of PEGylation: 1.3); Bos taurus [Rodriguez-Martinez 2009]
- 13.5 s-1 for N-succinyl-Ala-Ala-Pro-Phe-4-nitroanilide (PEG2000-alpha-chymotrypsin, degree of PEGylation: 1.3); Bos taurus [Rodriguez-Martinez 2009]
- 130 s-1 for N-acetyl-L-Tyr-ethyl ester (25°C, pH 7.8, in non-denaturating water-acetone oxime mixture); Bos taurus [Belyaeva 2002]
- 142 s-1 for N-benzoyl-L-Tyr ethyl ester (at 35°C); Bos taurus [Asgeirsson 1991]
- 15 s-1 for N-succinyl-Ala-Ala-Pro-Met-p-nitroanilide (21°C, pH 8.3, 20 mM CaCl2, 3 M NaCl); Bos taurus [Wesolowska 2001]
- 16 s-1 for N-succinyl-Ala-Ala-Pro-Leu-p-nitroanilide (21°C, pH 8.3, 20 mM CaCl2, 3 M NaCl); Bos taurus [Wesolowska 2001]
- 16.2 s-1 for N-acetyl-L-Phe-Ala-Thr-Phe-(p-NH2)-5-amido-2-nitrobenzoic acid; Bos taurus [Wysocka 2008]
- 16.7 s-1 for N-benzyloxycarbonyl-L-Phe-Ala-Thr-Tyr-5-amido-2-nitrobenzoic acid; Bos taurus [Wysocka 2008]
- 18 s-1 for N-succinyl-Ala-Ala-Pro-Nle-p-nitroanilide (21°C, pH 8.3, 20 mM CaCl2, 3 M NaCl); Bos taurus [Wesolowska 2001]
- 18 s-1 for succinyl-L-Ala-L-Ala-L-Pro-L-Phe-4-nitroanilide (pH 8.5, 25°C); Sepia officinalis [Balti 2012]
- 18.6 s-1 for N-succinyl-L-Ala-Ala-Pro-p-nitroanilide (in 50 mM Tris-HCl pH 8.0 with 10 mM CaCl2, at 30 °C); Sardinops sagax [Castillo-Yanez 2006]
- 18.6 s-1 for succinyl-Ala-Ala-Pro-Phe-p-nitroanilide (at 30°C, chymotrypsin I); Sardinops caeruleus [Castillo-Yanez 2009]
- 19.24 s-1 for Suc-Ala-Ala-Pro-Phe-4-nitroanilide (pH 9.0, 25°C); Pterygoplichthys disjunctivus [Villalba-Villalba 2013]
- 192 s-1 for N-acetyl-L-Tyr-ethyl ester (25°C, pH 7.8, in non-denaturating water-1,4-butanediol mixture); Bos taurus [Belyaeva 2002]
- 2.3 s-1 for N-benzoyl-L-tyrosine 4-nitroanilide (presence of 7% dimethyl sulfoxide, pH 8.7, 25°C); Bos taurus [Moyano 2013]
- 2.34 s-1 for N-benzoyl-L-tyrosine methyl ester (transesterfication in 10% ethanol); Bos taurus [Sato 2000]
- 2.7 s-1 for succinyl-Leu-Leu-Val-Tyr-7-amido-4-methylcoumarin (chymotrypsin A, at pH 7.5 and 37°C); Carassius auratus [Yang 2009]
- 2.94 s-1 for N-benzoyl-L-tyrosine methyl ester (transesterfication in 10% ethanol); Bos taurus [Sato 2000]
- 205 s-1 for N-acetyl-L-Tyr-ethyl ester (20°C, pH 8.0, in non-denaturating water-dimethylsulfoxide mixture); Bos taurus [Belyaeva 2002]
- 207 s-1 for N-benzoyl-L-Tyr ethyl ester (enzyme form A, at 25°C); Gadus morhua [Asgeirsson 1991]
- 21.4 s-1 for Nalpha-tosyl-L-Tyr benzyl ester; Bos taurus [Ascenzi 1982]
- 21.5 s-1 for succinyl-L-Ala-L-Ala-L-Pro-L-Phe-4-nitroanilide (pH 8.0, 25°C); Penaeus californiensis [Navarrete-del-Toro 2015]
- 21.7 s-1 for Ala-Ala-Phe-7-amido-4-methylcoumarin (40°C); Bos taurus [Banerjee 2008b]
- 214 s-1 for N-benzoyl-L-Tyr ethyl ester (enzyme form B, at 32°C); Gadus morhua [Asgeirsson 1991]
- 22.1 s-1 for acetyl-Leu methyl ester; Camelus bactrianus [Al-Ajlan 1997]
- 22.7 s-1 for N-acetyl-L-Phe-Ala-Thr-Tyr-5-amido-2-nitrobenzoic acid; Bos taurus [Wysocka 2008]
- 220 s-1 for N-acetyl-L-Tyr-ethyl ester (20°C, pH 8.0, in non-denaturating water-ethanol mixture); Bos taurus [Belyaeva 2002]
- 23.9 s-1 for N-succinyl-Leu-Leu-Val-Tyr-7-amido-4-methylcoumarin (pH 8.5, temperature not specified in the publication); Musca domestica [Tamaki 2012]
- 25.4 s-1 for Acetyl-Tyr ethyl ester; Camelus bactrianus [Al-Ajlan 1997]
- 25.7 s-1 for N-acetyl-L-tryptophan ethyl ester (25°C, pH 7.5); Camelus dromedarius [Al-Ajlan 2000]
- 276 s-1 for N-benzoyl-L-Tyr ethyl ester (enzyme form B, at 35°C); Gadus morhua [Asgeirsson 1991]
- 3 s-1 for N-acetyl-L-Phe-Ala-Thr-Phe-(p-CN)-5-amido-2-nitrobenzoic acid; Bos taurus [Wysocka 2008]
- 3-6 s-1 for benzoyl-D-Leu-4-guanidinophenyl ester (25°C, pH 7.6); Bos taurus [Gunther 2000]
- 3.04 s-1 for benzoyl-D-Leu-4-guanidinophenyl ester (25°C, pH 7.6); Bos taurus [Gunther 2000]
- 3.3 s-1 for N-succinyl-Ala-Ala-Pro-Nva-p-nitroanilide (21°C, pH 8.3, 20 mM CaCl2); Bos taurus [Wesolowska 2001]
- 3.4 s-1 for succinyl-Leu-Leu-Val-Tyr-7-amido-4-methylcoumarin (chymotrypsin B, at pH 7.5 and 37°C); Carassius auratus [Yang 2009]
- 3.6 s-1 for succinyl-L-Ala-L-Ala-L-Pro-L-Leu-4-nitroanilide (pH 8.5, 25°C); Sepia officinalis [Balti 2012]
- 3.8 s-1 for N-succinyl-Ala-Ala-Pro-Phe-4-nitroanilide (pH 8.5, temperature not specified in the publication); Musca domestica [Tamaki 2012]
- 329 s-1 for N-benzoyl-L-Tyr ethyl ester (enzyme form A, at 35°C); Gadus morhua [Asgeirsson 1991]
- 39 s-1 for N-succinyl-L-Ala-Ala-Phe-p-nitroanilide (at 25°C); Bos taurus [Spreti 2008]
- 4.13 s-1 for Ala-Ala-Phe-7-amido-4-methylcoumarin (20°C); Bos taurus [Banerjee 2008b]
- 4.6 s-1 for N-acetyl-L-leucine methyl ester (25°C, pH 7.5); Camelus dromedarius [Al-Ajlan 2000]
- 4.8 s-1 for succinyl-Ala-Ala-Pro-Phe-p-nitroanilide (at 30°C, chymotrypsin II); Sardinops caeruleus [Castillo-Yanez 2009]
- 40.3 s-1 for N-acetyl-L-phenylalanine ethyl ester (25°C, pH 7.5); Camelus dromedarius [Al-Ajlan 2000]
- 42 s-1 for N-succinyl-Ala-Ala-Pro-Phe-7-amido-4-methylcoumarin (pH 8.5, temperature not specified in the publication); Musca domestica [Tamaki 2012]
- 43 s-1 for N-benzoyl-L-Tyr ethyl ester (at 10°C); Bos taurus [Asgeirsson 1991]
- 45.9 s-1 for N-benzoyl-L-tyrosine ethyl ester (25°C, pH 7.5); Camelus dromedarius [Al-Ajlan 2000]
- 48.4 s-1 for acetyl-L-Trp ethyl ester; Bos taurus [Al-Ajlan 1997]
- 48.8 s-1 for N-acetyl-L-tryptophan ethyl ester (25°C, pH 7.5); Bos taurus [Al-Ajlan 2000]
- 5.3 s-1 for acetyl-Phe ethyl ester; Camelus bactrianus [Al-Ajlan 1997]
- 5.32 s-1 for N-succinyl-Ala-Ala-Pro-Nva-p-nitroanilide (21°C, pH 8.3, 20 mM CaCl2); Bos taurus [Wesolowska 2001]
- 5.54 s-1 for benzoyl-D-Phe-4-guanidinophenyl ester (25°C, pH 7.6); Bos taurus [Gunther 2000]
- 52.4 s-1 for acetyl-Phe ethyl ester; Bos taurus [Al-Ajlan 1997]
- 54.8 s-1 for N-acetyl-L-phenylalanine ethyl ester (25°C, pH 7.5); Bos taurus [Al-Ajlan 2000]
- 57.5 s-1 for benzoyl-Tyr ethyl ester; Camelus bactrianus [Al-Ajlan 1997]
- 6.08 s-1 for benzoyl-D-Ala-4-guanidinophenyl ester (25°C, pH 7.6); Bos taurus [Gunther 2000]
- 6.08 s-1 for benzoyl-Gly-4-guanidinophenyl ester (25°C, pH 7.6); Bos taurus [Gunther 2000]
- 6.1 s-1 for N-acetyl-L-Phe-Ala-Thr-Phe-5-amido-2-nitrobenzoic acid; Bos taurus [Wysocka 2008]
- 6.2 s-1 for N-succinyl-Ala-Ala-Pro-Phe-4-nitroanilide (PEG700-alpha-chymotrypsin, degree of PEGylation: 7.9); Bos taurus [Rodriguez-Martinez 2009]
- 6.4 s-1 for N-acetyl-L-Phe-Ala-Thr-Pal-5-amido-2-nitrobenzoic acid; Bos taurus [Wysocka 2008]
- 6.43 s-1 for Nalpha-benzyloxycarbonyl-L-Ala p-nitrophenyl ester (at pH 6.0); Bos taurus [Ascenzi 1982]
- 6.5 s-1 for N-acetyl-L-leucine methyl ester (25°C, pH 7.5); Bos taurus [Al-Ajlan 2000]
- 6.5 s-1 for N-acetyl-L-Phe-Ala-Thr-Phe-(p-guanidine)-5-amido-2-nitrobenzoic acid; Bos taurus [Wysocka 2008]
- 6.6 s-1 for acetyl-L-Leu methyl ester; Bos taurus [Al-Ajlan 1997]
- 6.77 s-1 for N-benzoyl-L-tyrosine ethyl ester (transesterfication in 10% methanol); Bos taurus [Sato 2000]
- 7.6 s-1 for N-succinyl-Ala-Ala-Pro-Phe-4-nitroanilide (PEG2000-alpha-chymotrypsin, degree of PEGylation: 4.2); Bos taurus [Rodriguez-Martinez 2009]
- 7.8 s-1 for N-succinyl-L-Ala-Ala-Pro-Phe-p-nitroanilide (at 25°C); Bos taurus [Spreti 2008]
- 7.9 s-1 for N-succinyl-Ala-Ala-Pro-Phe-4-nitroanilide (PEG2000-alpha-chymotrypsin, degree of PEGylation: 9.1); Bos taurus [Rodriguez-Martinez 2009]
- 70.4 s-1 for N-benzoyl-L-tyrosine ethyl ester (25°C, pH 7.5); Bos taurus [Al-Ajlan 2000]
- 76.6 s-1 for benzoyl-Tyr ethyl ester; Bos taurus [Al-Ajlan 1997]
- 77 s-1 for N-succinyl-Ala-Ala-Pro-Phe-p-nitroanilide (21°C, pH 8.3, 20 mM CaCl2, 3 M NaCl); Bos taurus [Wesolowska 2001]
- 8.04 s-1 for N-succinyl-Ala-Ala-Pro-Leu-p-nitroanilide (21°C, pH 8.3, 20 mM CaCl2); Bos taurus [Wesolowska 2001]
- 8.05 s-1 for Ala-Ala-Phe-7-amido-4-methylcoumarin (50°C); Bos taurus [Banerjee 2008b]
- 8.13 s-1 for N-benzoyl-L-tyrosine ethyl ester (transesterfication in 30% methanol); Bos taurus [Sato 2000]
- 8.3 s-1 for N-succinyl-Ala-Ala-Pro-Phe-4-nitroanilide (PEG5000-alpha-chymotrypsin, degree of PEGylation: 6.0); Bos taurus [Rodriguez-Martinez 2009]
- 8.6 s-1 for N-succinyl-Ala-Ala-Pro-Phe-4-nitroanilide (PEG5000-alpha-chymotrypsin, degree of PEGylation: 7.6); Bos taurus [Rodriguez-Martinez 2009]
- 8.7 s-1 for N-succinyl-Ala-Ala-Pro-Phe-4-nitroanilide (PEG5000-alpha-chymotrypsin, degree of PEGylation: 4.2); Bos taurus [Rodriguez-Martinez 2009]
- 82.8 s-1 for N-acetyl-L-tyrosine ethyl ester (25°C, pH 7.5); Camelus dromedarius [Al-Ajlan 2000]
- 85 s-1 for Nalpha-benzyloxycarbonyl-L-Tyr p-nitrophenyl ester; Bos taurus [Ascenzi 1982]
- 9.3 s-1 for acetyl-Trp ethyl ester; Camelus bactrianus [Al-Ajlan 1997]
- 9.31 s-1 for N-succinyl-Ala-Ala-Pro-Nva-p-nitroanilide (21°C, pH 8.3, 20 mM CaCl2, 3 M NaCl); Bos taurus [Wesolowska 2001]
- 9.4 s-1 for N-succinyl-Ala-Ala-Pro-Phe-4-nitroanilide (PEG2000-alpha-chymotrypsin, degree of PEGylation: 8.4); Bos taurus [Rodriguez-Martinez 2009]
- 98.3 s-1 for succinyl-Ala-Ala-Pro-Phe-7-amido-4-methylcoumarin (37°C, pH 8.0); Rattus norvegicus [Bodi 2001]
- for benzoyl-D-Phe-4-guanidinophenyl ester (25°C, pH 7.6); Bos taurus [Gunther 2000]

References:
[Ascenzi 1982] Ascenzi, P.; Menegatti, E.; Guarneri, M.; Bortolotti, F.; Antonini, E. Catalytic properties of serine proteases. 2. Comparison between human urinary kallikrein and human urokinase, bovine beta-trypsin, bovine thrombin, and bovine alpha-chymotrypsin (1982), Biochemistry, 21, 2483-2490.
[Asgeirsson 1991] Asgeirsson, B.; Bjarnason, J.B. Structural and kinetic properties of chymotrypsin from atlantic cod (Gadus morhua). Comparison with bovine chymotrypsin (1991), Comp. Biochem. Physiol. B, 99B, 327-335.
[Al-Ajlan 1997] Al-Ajlan, A.; Bailey, G.S. Purification and partial characterization of camel anionic chymotrypsin (1997), Arch. Biochem. Biophys., 348, 363-368.
[Case 2003] Case, A.; Huskey, W.P.; Stein, R.L. Enzymatic reaction of silent substrates: kinetic theory and application to the serine protease chymotrypsin (2003), Biochemistry, 42, 4727-4732.
[Belyaeva 2002] Belyaeva, E.A.; Gra, D.V.; Eremeev, N.L. On the mechanism of interaction of organic solvents with the active site of alpha-chymotrypsin (2002), Biochemistry (Moscow), 67, 1032-1036.
[Wesolowska 2001] Wesolowska, O.; Krokoszynska, I.; Krowarsch, D.; Otlewski, J. Enhancement of chymotrypsin-inhibitor/substrate interactions by 3 M NaCl (2001), Biochim. Biophys. Acta, 1545, 78-85.
[Sato 2000] Sato, M.; Sasaki, T.; Kobayashi, M.; Kise, H. Time-dependent structure and activity changes of alpha-chymotrypsin in water/alcohol mixed solvents (2000), Biosci. Biotechnol. Biochem., 64, 2552-2558.
[Gunther 2000] Gunther, R.; Thust, S.; Hofmann, H.J.; Bordusa, F. Trypsin-specific acyl-4-guanidinophenyl esters for alpha-chymotrypsin-catalysed reactions computational predictions, hydrolyses, and peptide bond formation (2000), Eur. J. Biochem., 267, 3496-3501.
[Bodi 2001] Bodi, A.; Kaslik, G.; Venekei, I.; Graf, L. Structural determinants of the half-life and cleavage site preference in the autolytic inactivation of chymotrypsin (2001), Eur. J. Biochem., 268, 6238-6246.
[Spreti 2001] Spreti, N.; Di Profio, P.; Marte, L.; Bufali, S.; Brinchi, L.; Savelli, G. Activation and stabilization of alpha-chymotrypsin by cationic additives (2001), Eur. J. Biochem., 268, 6491-6497.
[Al-Ajlan 2000] Al-Ajlan, A.; Bailey, G.S. Purification and characterization of cationic chymotrypsin from the pancreas of the Arabian camel (Camelus dromedarius) (2000), Mol. Cell. Biochem., 203, 73-78.
[Celej 2004] Celej, M.S.; Dandrea, M.G.; Campana, P.T.; Fidelio, G.D.; Bianconi, M.L. Superactivity and conformational changes on alpha-chymotrypsin upon interfacial binding to cationic micelles (2004), Biochem. J., 378, 1059-1066.
[Castillo-Yanez 2006] Castillo-Yanez, F.J.; Pacheco-Aguilar, R.; Garcia-Carreno, F.L.; de los Angeles Navarrete-Del Toro, M.; Lopez, M.F. Purification and biochemical characterization of chymotrypsin from the viscera of Monterey sardine (Sardinops sagax caeruleus) (2006), Food Chem., 99, 252-259.
[Spreti 2008] Spreti, N.; Mancini, M.V.; Germani, R.; Di Profio, P.; Savelli, G. Substrate effect on alpha-chymotrypsin activity in aqueous solutions of "big-head" ammonium salts (2008), J. Mol. Catal. B, 50, 1-6.
[Wysocka 2008] Wysocka, M.; Lesner, A.; Legowska, A.; Ja?kiewicz, A.; Miecznikowska, H.; Rolka, K. Designing of substrates and inhibitors of bovine alpha-chymotrypsin with synthetic phenylalanine analogues in position P(1) (2008), Protein Pept. Lett., 15, 260-264.
[Lopes 2009a] Lopes, A.R.; Sato, P.M.; Terra, W.R. Insect chymotrypsins: chloromethyl ketone inactivation and substrate specificity relative to possible coevolutional adaptation of insects and plants (2009), Arch. Insect Biochem. Physiol., 70, 188-203.
[Rodriguez-Martinez 2009] Rodriguez-Martinez, J.A.; Rivera-Rivera, I.; Sola, R.J.; Griebenow, K. Enzymatic activity and thermal stability of PEG-alpha-chymotrypsin conjugates (2009), Biotechnol. Lett., 31, 883-887.
[Zelazko 2008] Zelazko, M.; Chrzanowska, J.; Polanowski, A. Pancreatic proteolytic enzymes of ostrich purified on immobilized protein inhibitors. Characterization of a new form of chymotrypsin (Chtr1) (2008), Comp. Biochem. Physiol. B, 151, 102-109.
[Banerjee 2008b] Banerjee, D.; Pal, S.K. Conformational dynamics at the active site of alpha-chymotrypsin and enzymatic activity (2008), Langmuir, 24, 8163-8168.
[Castillo-Yanez 2009] Castillo-Yanez, F.; Pacheco-Aguilar, R.; Lugo-Sanchez, M.; Garcia-Sanchez, G.; Quintero-Reyes, I. Biochemical characterization of an isoform of chymotrypsin from the viscera of Monterey sardine (Sardinops sagax caerulea), and comparison with bovine chymotrypsin (2009), Food Chem., 112, 634-639.
[Yang 2009] Yang, F.; Su, W.; Lu, B.; Wu, T.; Sun, L.; Hara, K.; Cao, M. Purification and characterization of chymotrypsins from the hepatopancreas of crucian carp (Carassius auratus) (2009), Food Chem., 116, 860-866.
[Cunha 2014] Cunha, E.; Passos, M.L.; Pinto, P.C.; Saraiva, M.L. Improved activity of alpha-chymotrypsin in mixed micelles of cetyltrimethylammonium bromide (CTAB) and ionic liquids: a kinetic study resorting to sequential injection analysis (2014), Colloids Surf. B Biointerfaces, 118, 172-178.
[Villalba-Villalba 2013] Villalba-Villalba, A.G.; Ramirez-Suarez, J.C.; Pacheco-Aguilar, R.; Valenzuela-Soto, E.M.; Lugo-Sanchez, M.E.; Figueroa-Soto, C.G. Purification and characterization of chymotrypsin from viscera of vermiculated sailfin catfish, Pterygoplichthys disjunctivus, Weber, 1991 (2013), Fish Physiol. Biochem., 39, 121-130.
[Balti 2012] Balti, R.; Bougherra, F.; Bougatef, A.; Hayet, B.; Nedjar-Arroume, N.; Dhulster, P.; Guillochon, D.; Nasri, M. Chymotrypsin from the hepatopancreas of cuttlefish (Sepia officinalis) with high activity in the hydrolysis of long chain peptide substrates: Purification and biochemical characterisation (2012), Food Chem., 130, 475-484.
[Navarrete-del-Toro 2015] Navarrete-del-Toro, M.A.; Garcia-Carreno, F.L.; Hernandez-Cortes, P.; Molnar, T.; Graf, L. Biochemical characterisation of chymotrypsin from the midgut gland of yellowleg shrimp, Penaeus californiensis (2015), Food Chem., 173, 147-155.
[Tamaki 2012] Tamaki, F.K.; Padilha, M.H.; Pimentel, A.C.; Ribeiro, A.F.; Terra, W.R. Properties and secretory mechanism of Musca domestica digestive chymotrypsin and its relation with Drosophila melanogaster homologs (2012), Insect Biochem. Mol. Biol., 42, 482-490.
[Verma 2013] Verma, S.; Ghosh, K. Activity, stability and kinetic parameters for alpha-chymotrypsin catalysed reactions in AOT/isooctane reverse micelles with nonionic and zwitterionic mixed surfactants (2013), J. Chem. Sci., 125, 875-882.
[Valiullina 2014] Valiullina, Y.; Ermakova, E.; Faizullin, D.; Mirgorodskaya, A.; Zuev, Y. Structure and properties of complexes of α-chymotrypsin with hydroxyl-containing gemini dicationic surfactants with a spacer moiety of varying length (2014), J. Struct. Chem., 55, 1556-1564.
[Verma 2011] Verma, S.; Ghosh, K. Effect of cationic surfactants on the enzymatic activity of alpha-chymotrypsin (2011), Kinet. Catal., 52, 6-10.
[Moyano 2013] Moyano, F.; Setien, E.; Silber, J.J.; Correa, N.M. Enzymatic hydrolysis of N-benzoyl-L-tyrosine p-nitroanilide by ?-chymotrypsin in DMSO-water/AOT/n-heptane reverse micelles. A unique interfacial effect on the enzymatic activity (2013), Langmuir, 29, 8245-8254.
[Schuabb 2016] Schuabb, V.; Winter, R.; Czeslik, C. Improved activity of alpha-chymotrypsin on silica particles - A high-pressure stopped-flow study (2016), Biophys. Chem., 218, 1-6 .
[Vorobev 2016] Vorobev, M.; Kochetkov, K. Determination of kinetic parameters for casein hydrolysis by chymotrypsin using two ranges of substrate concentration (2016), Int. Dairy J., 61, 76-84 .
[Asgharzadeh 2019] Asgharzadeh, S.; Shareghi, B.; Farhadian, S. Experimental and theoretical investigations on the interaction of L-methionine molecules with alpha-chymotrypsin in the aqueous solution using various methods (2019), Int. J. Biol. Macromol., 131, 548-556 .
[Bibo-Verdugo 2015] Bibo-Verdugo, B.; Rojo-Arreola, L.; Navarrete-del-Toro, M.A.; Garcia-Carreno, F. A chymotrypsin from the digestive tract of California Spiny Lobster, Panulirus interruptus purification and biochemical characterization (2015), Mar. Biotechnol., 17, 416-427 .
[Bahamondes 2017] Bahamondes, C.; Alvaro, G.; Wilson, L.; Illanes, A. Effect of enzyme load and catalyst particle size on the diffusional restrictions in reactions of synthesis and hydrolysis catalyzed by alpha-chymotrypsin immobilized into glyoxal-agarose (2017), Process Biochem., 53, 172-179 .
[De Matteis 2016] De Matteis, L.; Di Renzo, F.; Germani, R.; Goracci, L.; Spreti, N.; Tiecco, M. alpha-Chymotrypsin superactivity in quaternary ammonium salt solution Kinetic and computational studies (2016), RSC Adv., 6, 46202-46211 .